fumonisin B1 (part 2 of 2)
Sus scrofa, Comparative Toxicogenomics Database, MeSH C056933

- [nivalenol co-treated with Zearalenone co-treated with fumonisin B1] results in increased expression of IL6 mRNA (PMID 23688591)
- Resveratrol inhibits the reaction [fumonisin B1 results in increased expression of IL6 mRNA] (PMID 37955343)
- [Zearalenone co-treated with fumonisin B1] results in increased expression of IL6 mRNA (PMID 23688591)
- [fumonisin B1 co-treated with ochratoxin A] results in increased expression of LCN2 mRNA (PMID 33905761)
- necrostatin-1 inhibits the reaction [fumonisin B1 results in increased expression of LCN2 mRNA] (PMID 38705344)
- 3-(2,4-dichloro-5-methoxyphenyl)-2-sulfanyl-4(3H)-quinazolinone inhibits the reaction [fumonisin B1 results in increased expression of MAP1LC3B mRNA] (PMID 38705344)
- fumonisin B1 results in increased lipidation of and results in increased localization of MAP1LC3B protein (PMID 38705344)
- 3-(4-methylphenylsulfonyl)-2-propenenitrile inhibits the reaction [fumonisin B1 results in increased expression of MAPK10 mRNA] (PMID 32198028)
- 3-(4-methylphenylsulfonyl)-2-propenenitrile inhibits the reaction [fumonisin B1 results in increased expression of MAPK8 mRNA] (PMID 32198028)
- 3-(4-methylphenylsulfonyl)-2-propenenitrile inhibits the reaction [fumonisin B1 results in increased expression of MAPK8 protein] (PMID 32198028)
- 3-(4-methylphenylsulfonyl)-2-propenenitrile inhibits the reaction [fumonisin B1 results in increased expression of MAPK9 mRNA] (PMID 32198028)
- necrostatin-1 inhibits the reaction [fumonisin B1 results in increased expression of MLKL mRNA] (PMID 38705344)
- necrostatin-1 inhibits the reaction [fumonisin B1 results in increased expression of MLKL protein] (PMID 38705344)
- 3-(2,4-dichloro-5-methoxyphenyl)-2-sulfanyl-4(3H)-quinazolinone inhibits the reaction [fumonisin B1 results in decreased expression of NFE2L1 mRNA] (PMID 38705344)
- Resveratrol inhibits the reaction [fumonisin B1 results in decreased expression of NFE2L2 protein] (PMID 37955343)
- 3-(4-methylphenylsulfonyl)-2-propenenitrile inhibits the reaction [fumonisin B1 results in increased expression of NFKB1 mRNA] (PMID 32198028)
- 3-(4-methylphenylsulfonyl)-2-propenenitrile inhibits the reaction [fumonisin B1 results in increased expression of NFKB1 protein] (PMID 32198028)
- Resveratrol inhibits the reaction [fumonisin B1 results in decreased expression of NQO1 mRNA] (PMID 37955343)
- Resveratrol inhibits the reaction [fumonisin B1 results in decreased expression of NQO1 protein] (PMID 37955343)
- fumonisin B1 promotes the reaction [ochratoxin A results in increased expression of NTN1 mRNA] (PMID 33905761)
- necrostatin-1 inhibits the reaction [fumonisin B1 results in increased expression of NTN1 mRNA] (PMID 38705344)
- Resveratrol inhibits the reaction [fumonisin B1 results in decreased expression of OCLN mRNA] (PMID 37955343)
- Resveratrol inhibits the reaction [fumonisin B1 results in decreased expression of OCLN protein] (PMID 37955343)
- 3-(2,4-dichloro-5-methoxyphenyl)-2-sulfanyl-4(3H)-quinazolinone inhibits the reaction [fumonisin B1 results in increased expression of PINK1 mRNA] (PMID 38705344)
- 3-(2,4-dichloro-5-methoxyphenyl)-2-sulfanyl-4(3H)-quinazolinone inhibits the reaction [fumonisin B1 results in increased expression of PINK1 protein] (PMID 38705344)
- 3-(2,4-dichloro-5-methoxyphenyl)-2-sulfanyl-4(3H)-quinazolinone inhibits the reaction [fumonisin B1 results in decreased expression of PPARGC1A mRNA] (PMID 38705344)
- 3-(2,4-dichloro-5-methoxyphenyl)-2-sulfanyl-4(3H)-quinazolinone inhibits the reaction [fumonisin B1 results in increased expression of PRKN mRNA] (PMID 38705344)
- 3-(2,4-dichloro-5-methoxyphenyl)-2-sulfanyl-4(3H)-quinazolinone inhibits the reaction [fumonisin B1 results in increased expression of PRKN protein] (PMID 38705344)
- necrostatin-1 inhibits the reaction [fumonisin B1 results in increased expression of RIPK1 mRNA] (PMID 38705344)
- necrostatin-1 inhibits the reaction [fumonisin B1 results in increased expression of RIPK1 protein] (PMID 38705344)
- necrostatin-1 inhibits the reaction [fumonisin B1 results in increased expression of RIPK3 mRNA] (PMID 38705344)
- necrostatin-1 inhibits the reaction [fumonisin B1 results in increased expression of RIPK3 protein] (PMID 38705344)
- Resveratrol inhibits the reaction [fumonisin B1 results in decreased expression of SOD1 mRNA] (PMID 37955343)
- Resveratrol inhibits the reaction [fumonisin B1 results in decreased expression of SOD1 protein] (PMID 37955343)
- fumonisin B1 promotes the reaction [ochratoxin A results in increased expression of SPP1 mRNA] (PMID 33905761)
- ochratoxin A promotes the reaction [fumonisin B1 results in increased expression of SPP1 mRNA] (PMID 33905761)
- 3-(2,4-dichloro-5-methoxyphenyl)-2-sulfanyl-4(3H)-quinazolinone inhibits the reaction [fumonisin B1 results in decreased expression of SQSTM1 mRNA] (PMID 38705344)
- 3-(2,4-dichloro-5-methoxyphenyl)-2-sulfanyl-4(3H)-quinazolinone inhibits the reaction [fumonisin B1 results in decreased expression of SQSTM1 protein] (PMID 38705344)
- 3-(2,4-dichloro-5-methoxyphenyl)-2-sulfanyl-4(3H)-quinazolinone inhibits the reaction [fumonisin B1 results in increased lipidation of and results in increased localization of SQSTM1 protein] (PMID 38705344)
- 3-(2,4-dichloro-5-methoxyphenyl)-2-sulfanyl-4(3H)-quinazolinone inhibits the reaction [fumonisin B1 results in decreased expression of TFAM mRNA] (PMID 38705344)
- Resveratrol inhibits the reaction [fumonisin B1 results in decreased expression of TJP1 mRNA] (PMID 37955343)
- Resveratrol inhibits the reaction [fumonisin B1 results in decreased expression of TJP1 protein] (PMID 37955343)
- [deoxynivalenol co-treated with fumonisin B1] results in increased expression of TNF mRNA (PMID 23688591)
- [deoxynivalenol co-treated with Lipopolysaccharides co-treated with fumonisin B1] results in increased expression of TNF mRNA (PMID 30708112)
- [deoxynivalenol co-treated with Lipopolysaccharides co-treated with fumonisin B1] results in increased expression of TNF protein (PMID 30708112)
- [deoxynivalenol co-treated with nivalenol co-treated with fumonisin B1] results in increased expression of TNF mRNA (PMID 23688591)
- [deoxynivalenol co-treated with nivalenol co-treated with Zearalenone co-treated with fumonisin B1] results in increased expression of TNF mRNA (PMID 23688591)
- [deoxynivalenol co-treated with Zearalenone co-treated with fumonisin B1] results in increased expression of TNF mRNA (PMID 23688591)
- necrostatin-1 inhibits the reaction [fumonisin B1 results in increased expression of TNF mRNA] (PMID 38705344)
- necrostatin-1 inhibits the reaction [fumonisin B1 results in increased expression of TNF protein] (PMID 38705344)
- [nivalenol co-treated with fumonisin B1] results in increased expression of TNF mRNA (PMID 23688591)
- [nivalenol co-treated with Zearalenone co-treated with fumonisin B1] results in increased expression of TNF mRNA (PMID 23688591)
- Resveratrol inhibits the reaction [fumonisin B1 results in increased expression of TNF mRNA] (PMID 37955343)
- [Zearalenone co-treated with fumonisin B1] results in increased expression of TNF mRNA (PMID 23688591)
- Acetylcysteine inhibits the reaction [fumonisin B1 promotes the reaction [Zearalenone results in increased expression of TP53 mRNA]] (PMID 29109043)
- Acetylcysteine inhibits the reaction [Zearalenone promotes the reaction [fumonisin B1 results in increased expression of TP53 mRNA]] (PMID 29109043)
- [deoxynivalenol co-treated with fumonisin B1] results in increased expression of TP53 mRNA (PMID 29109043)
- fumonisin B1 inhibits the reaction [deoxynivalenol inhibits the reaction [Zearalenone results in increased expression of TP53 mRNA]] (PMID 29109043)
- fumonisin B1 promotes the reaction [Zearalenone results in increased expression of TP53 mRNA] (PMID 29109043)
- Zearalenone promotes the reaction [[deoxynivalenol co-treated with fumonisin B1] results in increased expression of TP53 mRNA] (PMID 29109043)
- Zearalenone promotes the reaction [fumonisin B1 results in increased expression of TP53 mRNA] (PMID 29109043)

Effects on cell and tissue processes:
- 3-(4-methylphenylsulfonyl)-2-propenenitrile inhibits the reaction [fumonisin B1 results in increased apoptotic process], in Kidney, Cell Line (PMID 32198028)
- deoxynivalenol promotes the reaction [fumonisin B1 results in increased apoptotic process], in Kidney, Cell Line (PMID 29109043)
- fumonisin B1 promotes the reaction [deoxynivalenol promotes the reaction [Zearalenone results in increased apoptotic process]], in Kidney, Cell Line (PMID 29109043)
- fumonisin B1 promotes the reaction [deoxynivalenol results in increased apoptotic process], in Kidney, Cell Line (PMID 29109043)
- fumonisin B1 promotes the reaction [Zearalenone promotes the reaction [deoxynivalenol results in increased apoptotic process]], in Kidney, Cell Line (PMID 29109043)
- fumonisin B1 promotes the reaction [Zearalenone results in increased apoptotic process], in Kidney, Cell Line (PMID 29109043)
- fumonisin B1 results in increased apoptotic process, in Kidney, Cell Line (PMID 29109043, 32198028)
- fumonisin B1 results in increased apoptotic process, in Intestines, Epithelial Cells, Cell Line (PMID 37955343)
- Resveratrol inhibits the reaction [fumonisin B1 results in increased apoptotic process], in Intestines, Epithelial Cells, Cell Line (PMID 37955343)
- Zearalenone promotes the reaction [deoxynivalenol promotes the reaction [fumonisin B1 results in increased apoptotic process]], in Kidney, Cell Line (PMID 29109043)
- Zearalenone promotes the reaction [fumonisin B1 promotes the reaction [deoxynivalenol results in increased apoptotic process]], in Kidney, Cell Line (PMID 29109043)
- Zearalenone promotes the reaction [fumonisin B1 results in increased apoptotic process], in Kidney, Cell Line (PMID 29109043)
- Acetylcysteine inhibits the reaction [fumonisin B1 results in increased cell death], in Kidney, Cell Line (PMID 29109043)
- fumonisin B1 results in increased cell death, in Kidney, Cell Line (PMID 29109043)
- fumonisin B1 results in decreased cellular metabolic process, in Intestines, Epithelial Cells, Cell Line (PMID 31557363, 37955343)
- fumonisin B1 results in decreased cellular metabolic process, in Kidney, Cell Line (PMID 32198028)
- fumonisin B1 results in decreased cellular metabolic process, in Jejunum, Enterocytes, Cell Line (PMID 33443779)
- [fumonisin B3 co-treated with fumonisin B2 co-treated with fumonisin B1] results in decreased cellular metabolic process, in Intestines, Epithelial Cells, Cell Line (PMID 37955343)
- Resveratrol inhibits the reaction [fumonisin B1 results in decreased cellular metabolic process], in Intestines, Epithelial Cells, Cell Line (PMID 37955343)
- Resveratrol inhibits the reaction [[fumonisin B3 co-treated with fumonisin B2 co-treated with fumonisin B1] results in decreased cellular metabolic process], in Intestines, Epithelial Cells, Cell Line (PMID 37955343)
- fumonisin B1 results in increased cellular response to mycotoxin, in Kidney, Cell Line (PMID 33905761)
- [fumonisin B1 results in increased cellular response to mycotoxin] which results in increased susceptibility to ochratoxin A, in Kidney, Cell Line (PMID 33905761)
- fumonisin B1 results in increased detection of oxidative stress, in Intestines, Epithelial Cells, Cell Line (PMID 37955343)
- [fumonisin B1 results in increased detection of oxidative stress] which results in increased abundance of Reactive Oxygen Species, in Intestines, Epithelial Cells, Cell Line (PMID 37955343)
- Resveratrol inhibits the reaction [[fumonisin B1 results in increased detection of oxidative stress] which results in increased abundance of Reactive Oxygen Species], in Intestines, Epithelial Cells, Cell Line (PMID 37955343)
- fumonisin B1 affects epithelial cell-cell adhesion, in Intestines, Epithelial Cells, Cell Line (PMID 37955343)
- Resveratrol inhibits the reaction [fumonisin B1 affects epithelial cell-cell adhesion], in Intestines, Epithelial Cells, Cell Line (PMID 37955343)
- [deoxynivalenol co-treated with Lipopolysaccharides] promotes the reaction [fumonisin B1 results in decreased intestinal epithelial structure maintenance], in Intestinal Mucosa, Cell Line (PMID 30708112)
- [deoxynivalenol co-treated with Lipopolysaccharides] promotes the reaction [[fumonisin B1 results in decreased intestinal epithelial structure maintenance] which results in increased transepithelial transport], in Intestinal Mucosa, Cell Line (PMID 30708112)
- fumonisin B1 promotes the reaction [[deoxynivalenol co-treated with Lipopolysaccharides] results in decreased intestinal epithelial structure maintenance], in Intestinal Mucosa, Cell Line (PMID 30708112)
- fumonisin B1 promotes the reaction [[[deoxynivalenol co-treated with Lipopolysaccharides] results in decreased intestinal epithelial structure maintenance] which results in increased transepithelial transport], in Intestinal Mucosa, Cell Line (PMID 30708112)
- fumonisin B1 results in decreased intestinal epithelial structure maintenance, in Intestinal Mucosa, Cell Line (PMID 30708112)
- [fumonisin B1 results in decreased intestinal epithelial structure maintenance] which results in increased transepithelial transport, in Intestinal Mucosa, Cell Line (PMID 30708112)
- Acetylcysteine inhibits the reaction [[fumonisin B1 co-treated with ochratoxin A] results in increased JNK cascade], in Kidney, Cell Line (PMID 33905761)
- [fumonisin B1 co-treated with ochratoxin A] results in increased JNK cascade, in Kidney, Cell Line (PMID 33905761)
- pyrazolanthrone inhibits the reaction [[fumonisin B1 co-treated with ochratoxin A] results in increased JNK cascade], in Kidney, Cell Line (PMID 33905761)
- Acetylcysteine inhibits the reaction [fumonisin B1 promotes the reaction [deoxynivalenol results in increased lipid catabolic process]], in Kidney, Cell Line (PMID 29109043)
- deoxynivalenol promotes the reaction [fumonisin B1 results in increased lipid catabolic process], in Kidney, Cell Line (PMID 29109043)
- deoxynivalenol promotes the reaction [Zearalenone promotes the reaction [fumonisin B1 results in increased lipid catabolic process]], in Kidney, Cell Line (PMID 29109043)
- fumonisin B1 promotes the reaction [deoxynivalenol promotes the reaction [Zearalenone results in increased lipid catabolic process]], in Kidney, Cell Line (PMID 29109043)
- fumonisin B1 promotes the reaction [deoxynivalenol results in increased lipid catabolic process], in Kidney, Cell Line (PMID 29109043)
- fumonisin B1 promotes the reaction [Zearalenone promotes the reaction [deoxynivalenol results in increased lipid catabolic process]], in Kidney, Cell Line (PMID 29109043)
- fumonisin B1 results in increased lipid catabolic process, in Kidney, Cell Line (PMID 29109043)
- Zearalenone promotes the reaction [fumonisin B1 results in increased lipid catabolic process], in Kidney, Cell Line (PMID 29109043)
- fumonisin B1 promotes the reaction [ochratoxin A results in increased lipid oxidation], in Kidney, Cell Line (PMID 33905761)
- fumonisin B1 promotes the reaction [[ochratoxin A results in increased lipid oxidation] which results in increased abundance of Malondialdehyde], in Kidney, Cell Line (PMID 33905761)
- fumonisin B1 results in increased lipid oxidation, in Kidney, Cell Line (PMID 33905761)
- [fumonisin B1 results in increased lipid oxidation] which results in increased abundance of Malondialdehyde, in Kidney, Cell Line (PMID 33905761)
- ochratoxin A promotes the reaction [fumonisin B1 results in increased lipid oxidation], in Kidney, Cell Line (PMID 33905761)
- ochratoxin A promotes the reaction [[fumonisin B1 results in increased lipid oxidation] which results in increased abundance of Malondialdehyde], in Kidney, Cell Line (PMID 33905761)
- [fumonisin B1 affects negative regulation of mitotic cell cycle] which results in increased mitotic G1 phase, in Jejunum, Enterocytes, Cell Line (PMID 33443779)
- [deoxynivalenol co-treated with Lipopolysaccharides co-treated with fumonisin B1 metabolite] results in increased negative regulation of cell population proliferation, in Intestinal Mucosa, Cell Line (PMID 30708112)
- [deoxynivalenol co-treated with Lipopolysaccharides co-treated with fumonisin B1] results in increased negative regulation of cell population proliferation, in Intestinal Mucosa, Cell Line (PMID 30708112)
- fumonisin B1 promotes the reaction [ochratoxin A results in increased negative regulation of cell population proliferation], in Kidney, Cell Line (PMID 33905761)
- fumonisin B1 results in increased negative regulation of cell population proliferation, in Intestinal Mucosa, Cell Line (PMID 30708112)
- fumonisin B1 results in increased negative regulation of cell population proliferation, in Kidney, Cell Line (PMID 33905761)
- 3-(2,4-dichloro-5-methoxyphenyl)-2-sulfanyl-4(3H)-quinazolinone inhibits the reaction [fumonisin B1 results in increased negative regulation of mitochondrial membrane potential], in Kidney, Epithelial Cells, Cell Line (PMID 38705344)
- fumonisin B1 results in increased negative regulation of mitochondrial membrane potential, in Kidney, Epithelial Cells, Cell Line (PMID 38705344)
- fumonisin B1 affects negative regulation of mitotic cell cycle, in Jejunum, Enterocytes, Cell Line (PMID 33443779)
- fumonisin B1 promotes the reaction [ochratoxin A results in increased negative regulation of superoxide dismutase activity], in Kidney, Cell Line (PMID 33905761)
- fumonisin B1 results in increased negative regulation of superoxide dismutase activity, in Kidney, Cell Line (PMID 33905761)
- ochratoxin A promotes the reaction [fumonisin B1 results in increased negative regulation of superoxide dismutase activity], in Kidney, Cell Line (PMID 33905761)
- Acetylcysteine inhibits the reaction [[fumonisin B1 co-treated with ochratoxin A] results in increased positive regulation of apoptotic process], in Kidney, Cell Line (PMID 33905761)
- [fumonisin B1 co-treated with ochratoxin A] results in increased positive regulation of apoptotic process, in Kidney, Cell Line (PMID 33905761)
- fumonisin B1 promotes the reaction [[deoxynivalenol co-treated with Lipopolysaccharides] results in increased positive regulation of apoptotic process], in Leukocytes, Mononuclear, Cells, Cultured (PMID 30708112)
- fumonisin B1 promotes the reaction [ochratoxin A results in increased positive regulation of apoptotic process], in Kidney, Cell Line (PMID 33905761)
- fumonisin B1 results in increased positive regulation of apoptotic process, in Kidney, Cell Line (PMID 33905761)
- ochratoxin A promotes the reaction [fumonisin B1 results in increased positive regulation of apoptotic process], in Kidney, Cell Line (PMID 33905761)
- pyrazolanthrone inhibits the reaction [[fumonisin B1 co-treated with ochratoxin A] results in increased positive regulation of apoptotic process], in Kidney, Cell Line (PMID 33905761)
- fumonisin B1 affects positive regulation of cytokine production involved in inflammatory response, in Jejunum, Epithelial Cells, Cell Line (PMID 23688591)
- fumonisin B1 promotes the reaction [ochratoxin A results in increased positive regulation of cytolysis], in Kidney, Cell Line (PMID 33905761)
- fumonisin B1 results in increased positive regulation of cytolysis, in Kidney, Cell Line (PMID 33905761)
- [deoxynivalenol co-treated with Lipopolysaccharides] promotes the reaction [fumonisin B1 results in increased positive regulation of inflammatory response], in Intestinal Mucosa, Cell Line, Leukocytes, Mononuclear, Cells, Cultured (PMID 30708112)
- fumonisin B1 promotes the reaction [[deoxynivalenol co-treated with Lipopolysaccharides] results in increased positive regulation of inflammatory response], in Intestinal Mucosa, Cell Line, Leukocytes, Mononuclear, Cells, Cultured (PMID 30708112)
- fumonisin B1 results in increased positive regulation of inflammatory response, in Intestinal Mucosa, Cell Line, Leukocytes, Mononuclear, Cells, Cultured (PMID 30708112)
- 3-(2,4-dichloro-5-methoxyphenyl)-2-sulfanyl-4(3H)-quinazolinone inhibits the reaction [fumonisin B1 results in increased positive regulation of mitophagy], in Kidney, Epithelial Cells, Cell Line (PMID 38705344)
- fumonisin B1 results in increased positive regulation of mitophagy, in Kidney, Epithelial Cells, Cell Line (PMID 38705344)
- 3-(2,4-dichloro-5-methoxyphenyl)-2-sulfanyl-4(3H)-quinazolinone inhibits the reaction [fumonisin B1 results in increased positive regulation of necroptotic process], in Kidney, Epithelial Cells, Cell Line (PMID 38705344)
- fumonisin B1 results in increased positive regulation of necroptotic process, in Kidney, Epithelial Cells, Cell Line (PMID 38705344)
- necrostatin-1 inhibits the reaction [fumonisin B1 results in increased positive regulation of necroptotic process], in Kidney, Epithelial Cells, Cell Line (PMID 38705344)
- [deoxynivalenol co-treated with fumonisin B1] results in increased positive regulation of NLRP3 inflammasome complex assembly, in Jejunum, Enterocytes, Cell Line (PMID 36309173)
- [deoxynivalenol co-treated with fumonisin B1] results in increased positive regulation of pyroptosis, in Jejunum, Enterocytes, Cell Line (PMID 36309173)
- Acetylcysteine inhibits the reaction [[fumonisin B1 co-treated with ochratoxin A] results in increased positive regulation of reactive oxygen species biosynthetic process], in Kidney, Cell Line (PMID 33905761)
- [fumonisin B1 co-treated with ochratoxin A] results in increased positive regulation of reactive oxygen species biosynthetic process, in Kidney, Cell Line (PMID 33905761)
- fumonisin B1 promotes the reaction [ochratoxin A results in increased positive regulation of reactive oxygen species biosynthetic process], in Kidney, Cell Line (PMID 33905761)
- fumonisin B1 results in increased positive regulation of reactive oxygen species biosynthetic process, in Kidney, Cell Line (PMID 33905761)
- ochratoxin A promotes the reaction [fumonisin B1 results in increased positive regulation of reactive oxygen species biosynthetic process], in Kidney, Cell Line (PMID 33905761)
- Acetylcysteine inhibits the reaction [deoxynivalenol promotes the reaction [fumonisin B1 results in increased reactive oxygen species biosynthetic process]], in Kidney, Cell Line (PMID 29109043)
- Acetylcysteine inhibits the reaction [fumonisin B1 results in increased reactive oxygen species biosynthetic process], in Kidney, Cell Line (PMID 29109043)
- deoxynivalenol promotes the reaction [fumonisin B1 results in increased reactive oxygen species biosynthetic process], in Kidney, Cell Line (PMID 29109043)
- fumonisin B1 results in increased reactive oxygen species biosynthetic process, in Kidney, Cell Line (PMID 29109043)
- [Zearalenone co-treated with deoxynivalenol co-treated with fumonisin B1] results in increased reactive oxygen species biosynthetic process, in Kidney, Cell Line (PMID 29109043)
- fumonisin B1 affects regulation of mitochondrial membrane potential, in Kidney, Cell Line, Mitochondria (PMID 36397609)
- fumonisin B1 promotes the reaction [ochratoxin A affects regulation of mitochondrial membrane potential], in Kidney, Cell Line, Mitochondria (PMID 36397609)
- Acetylcysteine inhibits the reaction [Zearalenone promotes the reaction [fumonisin B1 promotes the reaction [deoxynivalenol results in decreased superoxide dismutase activity]]], in Kidney, Cell Line (PMID 29109043)
- fumonisin B1 promotes the reaction [deoxynivalenol results in decreased superoxide dismutase activity], in Kidney, Cell Line (PMID 29109043)
- Zearalenone promotes the reaction [fumonisin B1 promotes the reaction [deoxynivalenol results in decreased superoxide dismutase activity]], in Kidney, Cell Line (PMID 29109043)
- fumonisin B1 results in increased transport, in Intestines, Epithelial Cells, Cell Line (PMID 31557363)
- [fumonisin B1 results in increased transport] which results in increased transport of fluorescein isothiocyanate dextran, in Intestines, Epithelial Cells, Cell Line (PMID 31557363)
